Zur regulon
Mycobacterium marinum M, RegPrecise 3

Biological process: Zinc homeostasis
Effector: Zinc ion, (Zn2+)
Regulator family: FUR
Regulator locus tag: MMAR_3669
Regulog: Zur - Mycobacteriaceae
Regulator type: Transcription factor
Regulation mode: repressor
Size: 22 genes in 5 operons
Method: comparative genomics reconstruction; positions are relative to the first gene's start codon

Regulated operons:
Operon znuA-znuC-znuB
  Site: TAATGGAAACGGTTGTCATTA at -32 (score 6.1)
  znuA (MMAR_5071): Zinc ABC transporter, periplasmic-binding protein ZnuA
  znuC (MMAR_5072): Zinc ABC transporter, ATP-binding protein ZnuC
  znuB (MMAR_5073): Zinc ABC transporter, inner membrane permease protein ZnuB
Operon rpmB1-rpmG1-rpsN2-rpsR1
  Sites: TATTGAAAACGATTTTCATTA at -99 (score 6.4); TGTCGAAAATGATTTTCAATA at -43 (score 5.8)
  rpmB1 (MMAR_0292): 50S ribosomal protein L28
  rpmG1 (MMAR_0291): 50S ribosomal protein L33
  rpsN2 (MMAR_0290): SSU ribosomal protein S14p
  rpsR1 (MMAR_0289): 30S ribosomal protein S18
Operon Rv0282-Rv0283-Rv0284-Rv0285-Rv0286-Rv0287-Rv0288-Rv0289-Rv0290-Rv0291-Rv0292
  Site: TAATGAAAATCATGTTCACTA at -265 (score 5.6)
  Rv0282 (MMAR_0541): Conserved hypothetical protein (AAA ATPase?)
  Rv0283 (MMAR_0542): hypothetical protein Rv0283
  Rv0284 (MMAR_0543): conserved hypothetical protein
  Rv0285 (MMAR_0544): PE domain-containing protein
  Rv0286 (MMAR_0545): PPE protein
  Rv0287 (MMAR_0546): PE family protein
  Rv0288 (MMAR_0547): hypothetical protein Rv0288
  Rv0289 (MMAR_0548): hypothetical protein Rv0289
  Rv0290 (MMAR_0549): hypothetical protein Rv0290
  Rv0291 (MMAR_0550): Extracellular subtilisin-like protease precursor (EC 3.4.21.-)
  Rv0292 (MMAR_0551): hypothetical protein Rv0292
Operon yciC-rpmE2
  Sites: TATTGAAAATCATTTTCGACA at -107 (score 5.8); TAATGAAAATCGTTTTCAATA at -51 (score 6.4)
  yciC (MMAR_0293): Putative metal chaperone, involved in Zn homeostasis, GTPase of COG0523 family
  rpmE2 (MMAR_0294): 50S ribosomal protein L31
Operon ppe3-Rv0281
  Site: TAATGACAATCATATTCATCT at -36 (score 5.3)
  ppe3 (MMAR_0538): PPE family protein, PPE3
  Rv0281 (MMAR_0539): hypothetical protein Rv0281
